nitrate reduction VII (denitrification)

Source: MetaCyc pathway diagram

Identifier: PWY-6748

Processes:
1. nitrate [outer membrane-bounded periplasmic space] + nitrite => nitrite [outer membrane-bounded periplasmic space] + nitrate
   catalysed by: NarK [plasma membrane]; NarU [plasma membrane]
2. nitrate + an electron-transfer quinol [plasma membrane] <=> an electron-transfer quinone [plasma membrane] + nitrite + H2O
   catalysed by: respiratory nitrate reductase (NarG, NarI, NarH) (needs or is activated by guanylyl molybdenum cofactor [plasma membrane], heme b [plasma membrane], a [4Fe-4S] iron-sulfur cluster [plasma membrane], a [3Fe-4S] iron-sulfur cluster [plasma membrane]) (inhibited by azide [plasma membrane], hydrogen cyanide [plasma membrane])
3. nitrite + 2 H+ + a reduced c-type cytochrome => nitric oxide + H2O + an oxidized c-type cytochrome
   catalysed by: NirS; nitrite reductase (copper containing) (NirK, NirK) (needs or is activated by Cu2+) (inhibited by hydrogen cyanide, diethyldithiocarbamate); NirK (inhibited by diethyldithiocarbamate [outer membrane-bounded periplasmic space])
4. MQH2 [outer membrane-bounded periplasmic space] + 2 nitric oxide [outer membrane-bounded periplasmic space] => nitrous oxide [outer membrane-bounded periplasmic space] + MQ [outer membrane-bounded periplasmic space] + H2O [outer membrane-bounded periplasmic space]
   catalysed by: NorZ [plasma membrane]; NorB [plasma membrane]
5. 2 a reduced c-type cytochrome [outer membrane-bounded periplasmic space] + 2 H+ [outer membrane-bounded periplasmic space] + nitrous oxide [outer membrane-bounded periplasmic space] => H2O [outer membrane-bounded periplasmic space] + N2 [outer membrane-bounded periplasmic space] + 2 an oxidized c-type cytochrome [outer membrane-bounded periplasmic space]
   catalysed by: NosZ (needs or is activated by Cu2+ [outer membrane-bounded periplasmic space]) (inhibited by nitric oxide [outer membrane-bounded periplasmic space], azide [outer membrane-bounded periplasmic space], CO [outer membrane-bounded periplasmic space], dithionite [outer membrane-bounded periplasmic space], hydrogen cyanide [outer membrane-bounded periplasmic space], acetylene [outer membrane-bounded periplasmic space])
